MNXR108627: (+/-)-trans-acenaphthene-1,2-diol:NADP+ oxidoreductase

Reaction: (+/-)-trans-Acenaphthene-1,2-diol (MNXM163611) + 2 NADP(+) (MNXM5) = 2 H(+) (MNXM1) + acenaphthene-1,2-dione (MNXM3892) + 2 NADPH (MNXM738702)
Mass and charge balanced.
Compounds:
- (+/-)-trans-Acenaphthene-1,2-diol (MNXM163611; keggC:C04167), C12H10O2, charge 0, SMILES O[C@H]1C2=CC=CC3=CC=CC(=C32)[C@@H]1O
- NADP(+) (MNXM5; chebi:58349), C21H25N7O17P3, charge -3, SMILES NC(=O)C1=CC=C[N+]([C@@H]2O[C@H](COP(=O)([O-])OP(=O)([O-])OC[C@H]3O[C@@H](N4C=NC5=C4N=CN=C5N)[C@H](OP(=O)([O-])[O-])[C@@H]3O)[C@@H](O)[C@H]2O)=C1
- H(+) (MNXM1; mnx:PROTON), H, charge 1, SMILES [H+]
- acenaphthene-1,2-dione (MNXM3892; chebi:15342), C12H6O2, charge 0, SMILES O=C1C(=O)C2=C3C(=CC=C2)C=CC=C13
- NADPH (MNXM738702; chebi:57783), C21H26N7O17P3, charge -4, SMILES NC(=O)C1=CN([C@@H]2O[C@H](COP(=O)([O-])OP(=O)([O-])OC[C@H]3O[C@@H](N4C=NC5=C4N=CN=C5N)[C@H](OP(=O)([O-])[O-])[C@@H]3O)[C@@H](O)[C@H]2O)C=CC1
EC numbers: 1.10.1.1 (trans-acenaphthene-1,2-diol dehydrogenase)

The same reaction in each source database:
- KEGG R04059 ((+/-)-trans-acenaphthene-1,2-diol:NADP+ oxidoreductase): (+/-)-trans-Acenaphthene-1,2-diol + 2 NADP+ <=> Acenaphthenequinone + 2 NADPH + 2 H+
- MetaCyc 1.10.1.1-RXN: (+/-)-trans-acenaphthene-1,2-diol + 2 NADP+ = acenaphthenequinone + 2 NADPH + 2 H+
- ModelSEED rxn02850 ((+/-)-trans-acenaphthene-1,2-diol:NADP+ oxidoreductase; R04059): 2 NADP + (+/-)-trans-Acenaphthene-1,2-diol = 2 NADPH + 2 H+ + Acenaphthoquinone
